Ccn2 (MGI:MGI:95537)
GO-CAM causal activity model. Organism: Mus musculus.

Annotated activities:
- Ccn2 has heparin binding [direct assay: PMID 9184077]
- Ccn2 has integrin binding [direct assay: PMID 10446209]
- Ccn2 acts causally upstream of or within lung development [mutant phenotype: PMID 18213577]
- Ccn2 acts causally upstream of or within cartilage condensation [direct assay: PMID 15305294]
- Ccn2 acts causally upstream of or within cell differentiation (results in acquisition of features of chondrocyte) [direct assay: PMID 15305294]
- Ccn2 acts causally upstream of or within reactive oxygen species metabolic process [direct assay: PMID 19364818]
- Ccn2 acts causally upstream of or within connective tissue development (results in development of intervertebral disc) [mutant phenotype: PMID 23839921]
- Ccn2 acts causally upstream of or within ossification [mutant phenotype: PMID 11237711]
- Ccn2 acts causally upstream of or within tissue homeostasis (occurs in intervertebral disc) [mutant phenotype: PMID 23839921]
- Ccn2 acts causally upstream of or within negative regulation of gene expression [mutant phenotype: PMID 18597638]
- Ccn2 acts causally upstream of or within chondrocyte proliferation [mutant phenotype: PMID 18597638]
- Ccn2 acts causally upstream of or within cell migration [direct assay: PMID 10082563]
- Ccn2 acts causally upstream of or within cell-matrix adhesion [direct assay: PMID 9184077]
- Ccn2 acts causally upstream of or within angiogenesis [direct assay: PMID 10082563]
- Ccn2 acts causally upstream of or within integrin-mediated signaling pathway [direct assay: PMID 10082563]
- Ccn2 acts causally upstream of or within fibroblast growth factor receptor signaling pathway [direct assay: PMID 9184077]
- Ccn2 acts causally upstream of or within regulation of chondrocyte differentiation [mutant phenotype: PMID 18597638]
Other statements:
- Ccn2 (located in extracellular matrix) [direct assay: PMID 9184077]
- Ccn2 (located in extracellular region) [direct assay: PMID 1888698]